5-Formimino-tetrahydro-folic acid + L-Glutamic acid = L-Tetrahydro-folic acid + N-Formimino-L-glutamic acid ( Histidine degradation )

Organism: Homo sapiens
Source: INOH (Pathway Commons 12) MI0035683

Steps:

Reaction 1: Methylation reaction
Inputs: L-Glutamic acid + 5-Formimino-tetrahydro-folic acid
Outputs: L-Tetrahydro-folic acid + N-Formimino-L-glutamic acid
Reversible.
Compartment: cell
Enzyme or catalyst: FTCD
Where:
  5-Formimino-tetrahydro-folic acid = 5-formimidoyltetrahydrofolic acid

Genes (1): FTCD